Pathway: protoporphyrin-IX biosynthesis
Organism: Histophilus somni (strain 129Pt) (Haemophilus somnus)

Class: Porphyrin-containing compound metabolism

Sub-pathway: 5-aminolevulinate from L-glutamyl-tRNA(Glu)
Step 1 of 2: Glutamyl-tRNA reductase, gene hemA (HS_0810), UniProt Q0I3Q6, EC 1.2.1.70
  (S)-4-amino-5-oxopentanoate + tRNA(Glu) + NADP(+) = L-glutamyl-tRNA(Glu) + NADPH + H(+) [RHEA:12344]
  Evidence for the pathway: by sequence model
Step 2 of 2: Glutamate-1-semialdehyde 2,1-aminomutase, gene hemL (HS_1229), UniProt Q0I3R7, EC 5.4.3.8
  (S)-4-amino-5-oxopentanoate = 5-aminolevulinate [RHEA:14265]
  Cofactors: pyridoxal 5'-phosphate
  Location: Cytoplasm
  Evidence for the pathway: by sequence model

Sub-pathway: coproporphyrinogen-III from 5-aminolevulinate
Step 2 of 4: Porphobilinogen deaminase, gene hemC (HS_0044), UniProt Q0I178, EC 2.5.1.61
  4 porphobilinogen + H2O = hydroxymethylbilane + 4 NH4(+) [RHEA:13185]
  Cofactors: dipyrromethane
  Evidence for the pathway: by sequence model
Step 4 of 4: Uroporphyrinogen decarboxylase, gene hemE (HS_1540), UniProt Q0I5E2, EC 4.1.1.37
  uroporphyrinogen III + 4 H(+) = coproporphyrinogen III + 4 CO2 [RHEA:19865]
  Location: Cytoplasm
  Evidence for the pathway: by sequence model
